cinnamate esters biosynthesis (MetaCyc pathway; reactions matched in BKMS-react)

1. UDP-glucose + trans-cinnamate = UDP + trans-cinnamoyl beta-D-glucoside
   enzyme: sinapate 1-glucosyltransferase (EC 2.4.1.120) [Arabidopsis thaliana UGT84A1, UGT84A2, UGT84A3, UGT84A4]; indole-3-acetate beta-glucosyltransferase (EC 2.4.1.121) [Arabidopsis thaliana UGT75B1, UGT75B2]; hydroxycinnamate 4-beta-glucosyltransferase (EC 2.4.1.126) [Arabidopsis thaliana UGT72E2, UGT72E3]; gallate 1-beta-glucosyltransferase (EC 2.4.1.136); cinnamate beta-D-glucosyltransferase (EC 2.4.1.177) [Arabidopsis thaliana UGT84A1, UGT84A3, UGT84A4]; phenol beta-glucosyltransferase (EC 2.4.1.35)
   note: natural substrates
   ids: KEGG R02256; MetaCyc CINNAMATE-GLUCOSYLTRANSFERASE-RXN; SABIO-RK 13133; BRENDA BR47493,BS322029
Gene names in square brackets are Swiss-Prot proteins with that EC number.